Curated chemical-gene interactions, Comparative Toxicogenomics Database
Organism: Danio rerio

Effects on cell and tissue processes:
- [bisphenol A affects amino acid metabolic process] which affects the abundance of the compound, in Tissues (PMID 36152365)
- [bisphenol AF affects amino acid metabolic process] which affects the abundance of the compound, in Tissues (PMID 36152365)
- [Propylthiouracil affects amino acid metabolic process] which results in decreased abundance of the compound, in Embryo, Nonmammalian (PMID 37236578)

Compound: Aspartic Acid (MeSH D001224)
